amphotericin B, deoxycholate drug combination
Mus musculus, Comparative Toxicogenomics Database, MeSH C059765

Amphotericin B, deoxycholate drug combination results in increased expression of mRNA:
- A2m, Abcb1a, Abcc3, Abhd1, Actn1, Adam8, Adamts4, Akr1b8, Aldh18a1, Aldh1a2, Alox5ap, Ankrd1, Anln, Anxa2, Anxa3, Aoc1, Arg2, Arpc1b, Asns, Aspm, Atf5, Aurka, Aurkb, Bag2, Basp1, Bcl3, Birc5, Blm, Brca1, Bub1, Bzw2, C1qa, C1qb, C1qc, C3, Cacna2d1, Capg, Ca13, Casp12, Ccl12, Ccl2, Ccn4, Ccna2, Ccnb1, Ccnb2, Ccne2, Ccnf, Ccr1, Ccr5, Cd14, Cd44, Cd52, Cd68, Cd72, Cd9, Cdc20, Cdc6, Cdc7, Cdca5, Cdh6, Cdk1, Cenpf, Cenpn, Cep55, Cfi, Cfp, Ch25h, Chaf1b, Chek1, Chil3, Chtf18, Ckap2, Ckap4, Cks1b, Clca2, Clcf1, Cldn4, Cldn7, Clu, Col1a1, Col3a1, Col5a2, Col5a3, Col8a1, Coro1a, Cp, Cplx1, Crisp1, Ctsc, Cxcl1, Cxcl10, Cxcl14, Cxcl16, Cxcl2, Cygb, D17H6S56E-5, Dap, Dapp1, Dck, Dclk1, Depdc1a, Diaph3, Dnmt1, Dpysl3, Dtl, E2f1, E2f8, Ect2, Efemp2, Egr1, Egr2, Eif4ebp1, Emilin1, Emp3, Eno2, Epb42, Ercc1, Ereg, Evi2a, Exo1, Fam111a, Fam3d, Fblim1, Fcer1g, Fcgr1, Fdps, Fga, Fgg, Fignl1, Fkbp10, Fkbp11, Flna, Fndc4, Fos, Frk, Fxyd5, Gdf15, Gins1, Glipr1, Golm1, Grp, H2-DMa, H2-DMb1, H2-L, Haspin, Havcr1, Hcls1, Hells, Hesx1, Hk2 (PMID 22863853)
- Hmga2, Hmgb2, Hoxb1, Hspb1, Il1r2, Il34, Il36a, Il6, Incenp, Inhbb, Itih3, Jpt1, Kdelr3, Kif11, Kif22, Kif23, Kif2c, Kif4, Knstrn, Kpna2, Krt18, Krt19, Krt8, Lamc2, Laptm5, Lbh, Lcn2, Lcp1, Lgals1, Lgals3, Lif, Lig1, Lrg1, Lrr1, Ltb, Ly86, Mal2, Mboat1, Mcm2, Mcm3, Mcm4, Mcm5, Mcm6, Mcoln2, Mcub, Mecom, Melk, Mgl2, Mgp, Mki67, Mlf1, Mmp3, Ms4a6c, Ms4a6d, Msn, Mt1, Mt2, Mthfd2, Mvp, Myc, Ncapd2, Ncapg, Ncaph, Ndc80, Ndn, Nek6, Nfkb2, Nfkbiz, Nipal2, Notch3, Npy5r, Nrk, Nrm, Nuf2, Nup210, Nusap1, Olr1, Osmr, Pappa, Pcna, Pea15a, Plaur, Plk1, Plk4, Plp2, Pola1, Pold1, Pole, Postn, Prc1, Prim1, Prpf6, Ptger4, Ptrh1, Pvr, Pycr1, Racgap1, Rad51, Rad51ap1, Rad51b, Rad54l, Rasd1, Rell1, Rfc3, Rfc4, Rgs19, Rhou, Rin1, Ripk3, Rpa2, Rpl36a, Rrad, Rrm2, Runx1, S100a11, S100a14, S100a4, S100a6, S100a9, Sdc1, Serpina10, Serpina3g, Serpina3n, Serpine1, Srsf3, Sgo1, Sh3bgrl3, Shcbp1, Ska1, Slc13a1, Slc15a3, Slc25a24, Slc34a2, Slc41a3, Slc7a12, Smc2, Smpdl3b, Socs3, Spp1, Sprr2f, Sqle, Ssx2ip, Stat3, Steap1, Stil, Sting1, Suv39h2, Tacc3, Tacstd2, Tagln (PMID 22863853)
- Tcf19, Tgfbi, Thbs2, Thy1, Timeless, Timp1, Tmsb10, Tnc, Tnfrsf12a, Top2a, Topbp1, Tpm1, Tpm2, Tpm4, Tpx2, Trim59, Trip13, Trp53, Trpv6, Tsc22d1, Tuba1a, Tubb2a, Tubb2b, Tubb5, Tubb6, Tyrobp, Ube2c, Ube2t, Uhrf1, Ung, Vat1, Vim, Ywhaq, Zwilch (PMID 22863853)

Amphotericin B, deoxycholate drug combination results in decreased expression of mRNA:
- Aadat, Acsm2, Acy1, Akr1b1, Alb, Aldoc, Apoa1, Apom, Arsg, C78891, Cacnb4, Calb1, Ces1d, Ces1e, Clcnka, Clec2h, Col13a1, Col19a1, Cox6a2, Cript, Cryab, Ctnna2, Cxcl12, D4Ertd117e, Eci3, Egf, Fabp1, Fgf23, Fitm1, Fmod, Fut9, G6pc1, Gnmt, Gpx6, Gtpbp4, Hapln1, Hsd17b2, Ighm, Ighv14-2, Inmt, Meox2, Msh5, Mug1, Myh1, Ncf2, Ndrg4, Ogn, Pcsk4, Pcsk6, Pm20d1, Ppp1r1a, Ppp1r1b, Ptger2, Pvalb, Pxmp2, Reln, Rptn, Scube2, Serpina1c, Serpina3k, Sez6l2, Shisa2, Shmt2, Slc12a1, Slc4a1, Slc7a13, Sncb, Tcrb-J, Trim34a, Ttr, Ubl5, Wfdc15b, Zfp820 (PMID 22863853)

Amphotericin B, deoxycholate drug combination affects the expression of mRNA:
- H2-D1 (PMID 22863853)
